MNXR185608: reaction in the MetaNetX namespace

Reaction: malonyl-CoA + 3 S-adenosyl-L-methionine + 3 L-cysteine + 6 NADPH + 2-hydroxybenzoyl-5'-AMP = 6 NADP(+) + CoA + AMP + yersiniabactin + 8 H2O
Not balanced or not checked.

The same reaction in each source database:
- ModelSEED rxn44229: 6 NADPH + 3 S-Adenosyl-L-methionine + 3 H+ + Malonyl-CoA + 3 L-Cysteine + salicylate-adenylate = 8 H2O + 6 NADP + CoA + AMP + Yersiniabactin
